One subsystem of ic_1306, a genome-scale metabolic model of Escherichia coli CFT073: 9 reactions and 5 genes.

1. UDP-N-acetylglucosamine 4-epimerase, EC 5.1.3.7, 5.1.3.2
   UDP-N-acetyl-D-glucosamine => UDP-N-acetyl-D-galactosamine  (cytosol)
   Genes: C_RS12150
   KEGG R00418; MetaNetX MNXR105027

2. Glucosyltransferase I LPS R1 core synthesis
   R1 glucosyl inner core oligosaccharide lipid A with laurate + UDPglucose => R1 glucosyl glucosyl inner core oligosaccharide lipid A with laurate + H+ + UDP  (cytosol)
   Genes: C_RS20995
   MetaNetX MNXR143135

3. Glucosyltransferase I LPS R1 core synthesis
   R1 glucosyl inner core oligosaccharide lipid A + UDPglucose => R1 glucosyl glucosyl inner core oligosaccharide lipid A + H+ + UDP  (cytosol)
   Genes: C_RS20995
   MetaNetX MNXR143134

4. Galactosyltransferase I  LPS R1 core synthesis
   R1 glucosyl glucosyl glucosyl inner core oligosaccharide lipid A with laurate + UDPgalactose => R1 galactosyl glucosyl glucosyl glucosyl inner core oligosaccharide lipid A with laurate + H+ + UDP  (cytosol)
   Genes: C_RS21010
   MetaNetX MNXR100006

5. Galactosyltransferase II  LPS R1 core synthesis
   R1 galactosyl glucosyl glucosyl glucosyl inner core oligosaccharide lipid A with laurate + UDPgalactose => Core oligosaccharide lipid A with laurate + H+ + UDP  (cytosol)
   Genes: C_RS21000
   MetaNetX MNXR100007

6. Galactosyltransferase I  LPS R1 core synthesis
   R1 glucosyl glucosyl glucosyl inner core oligosaccharide lipid A + UDPgalactose => R1 galactosyl glucosyl glucosyl glucosyl inner core oligosaccharide lipid A + H+ + UDP  (cytosol)
   Genes: C_RS21010
   MetaNetX MNXR100004

7. Galactosyltransferase II  LPS R1 core synthesis
   R1 galactosyl glucosyl glucosyl glucosyl inner core oligosaccharide lipid A + UDPgalactose => Core oligosaccharide lipid A + H+ + UDP  (cytosol)
   Genes: C_RS21000
   MetaNetX MNXR100005

8. LPS heptose kinase II  LPS core synthesis
   ATP + Heptosyl phospho heptosyl heptosyl kdo2 lipidA with laurate => ADP + H+ + R1 inner core oligosaccharide lipid A E coli with laurate  (cytosol)
   Genes: C_RS21005
   MetaNetX MNXR100601

9. LPS heptose kinase II  LPS core synthesis
   ATP + Heptosyl-phospho-heptosyl-heptosyl-kdo2-lipidA => ADP + H+ + R1 inner core oligosaccharide lipid A E coli  (cytosol)
   Genes: C_RS21005
   MetaNetX MNXR138513

Genes: C_RS12150, C_RS20995, C_RS21000, C_RS21010, C_RS21005

Subsystem: Lipopolysaccharide Biosynthesis,  Recycling